A KEGG ortholog group

Pathways
* Cellular senescence (map04218)

This ortholog is protein lin-9.
KEGG ortholog K21773
Symbol: LIN9

Genes in model organisms
* Homo sapiens (human): LIN9
* Mus musculus (house mouse): Lin9
* Drosophila melanogaster (fruit fly): mip130
* Caenorhabditis elegans (nematode): lin-9
* Rattus norvegicus (rat): Lin9
* Danio rerio (zebrafish): lin9

References
* Litovchick L et al. Evolutionarily conserved multisubunit RBL2/p130 and E2F4 protein complex represses human cell cycle-dependent genes in quiescence. Mol Cell 26:539-51 (2007) doi:10.1016/j.molcel.2007.04.015
